Relations of Homo sapiens TMED8 in Comparative Toxicogenomics Database, through Pathway Commons
This database curates links between chemicals and genes. Its gene-to-gene pairs are inferred by rule, often only because both genes are linked to the same chemical, so the cited papers may not show a direct effect.

TMED8 has its expression controlled by NOG [PMID 27188386].
TMED8 is affected by 17beta-estradiol [PMID 31614463]; Enterolactone [PMID 19167446]; afimoxifene [PMID 21233418]; aflatoxin B1 [PMID 22100608]; benzo[a]pyrene diol epoxide I [PMID 20018196]; caffeine [PMID 35688186]; coumestrol [PMID 19167446]; dorsomorphin [PMID 27188386]; doxorubicin [PMID 29803840]; estrogen [PMID 21233418]; ivermectin [PMID 32959892]; phenylmercury acetate [PMID 26272509, 27188386]; progesterone [PMID 20864642]; trichostatin A [PMID 24935251]; valproic acid [PMID 23179753, 24935251].